mmu-miR-28c
Mus musculus, miRTarBase

Content: experimentally tested microRNA to target interactions; genes are those of the organism named

Weak evidence from HITS-CLIP, PMID 19536157 (1):
- Tns4 (tensin 4)

Weak evidence from HITS-CLIP, PMID 21258322 (7):
Tars2 Slx1b Slc7a2 Tmppe Ccdc78 Prss43 Timm17b

Weak evidence from HITS-CLIP, PMID 23142080 (2):
- Nr3c1 (nuclear receptor subfamily 3, group C, member 1)
- Pld5 (phospholipase D family member 5)
